Disease: myxoid liposarcoma
Species: Homo sapiens
Database: PhosphoSitePlus disease-associated sites

Proteins with other changes (1):
- FUS (FUS DNA/RNA binding protein): S42-p translocation (t(12;16)(q13;p11) translocation); PMID 18620545
